C26-CoA
KEGG compound C12146

## Properties
  Formula: C22H35N7O17P3SR

## Reactions
  C26-CoA + Phytosphingosine <=> CoA + Phytoceramide (R06527, EC 2.3.1.297)

## Comment
  Generic compound in reaction hierarchy
  R = C25H51 (Hexacosanoyl-CoA) or its derivatives

## Cross-references
  PubChem: 14293
  ChEBI: 31330
